Ornithine decarboxylase (EC 4.1.1.17)
Homo sapiens, CORUM

The enzyme ornithine decarboxylase (ODC) is only active as homodimer (PMID:3930296). ODC catalyzes the decarboxylation of ornithine to putrescine, the first and rate-limiting step in polyamine biosynthesis (PMID: 10623504).

Synonyms: ODC enzyme; ODC1 homodimer
Functions: ornithine decarboxylase activity; polyamine biosynthetic process; regulation of cell population proliferation
Drugs: Eflornithine (alpha-difluoromethylornithine, DFMO) is an irreversible inhibitor of ornithine decarboxylase that prevents ornithine from binding to the active site (PMID:7360002).
Cell line: in vitro
Purification: x-ray crystallography
Reference: PMID 10623504

Subunits (1):
- ODC1 (ornithine decarboxylase 1): Ornithine decarboxylase
